Candidate Homo sapiens genes, from OCR of the figure and alias matching: FOXL2, TSC1, FOXO3, GDF9, PTEN
Candidate Mus musculus genes, from OCR of the figure and alias matching: Foxl2, Tsc1, Kitl, Foxo3, Gdf9, Pten

Caption: The proposed model for FOXL2 and FOXO3 action in maintaining the ovarian reserve. The main mechanisms of follicle recruitment are described in WT, FOXL2 KO, and TSC1 KO mice models. In WT ovaries, primordial follicles remain quiescent, and pfGCs expressing FOXL2 are flattened. In Foxl2 KO mutants, the absence of FOXL2 in pfGCs leads to decreased Tsc1 transcription, which activates mTORC1, promoting primordial follicle activation by increasing KITL. KITL binds cKIT on the oocyte surface, triggering PI3K/Akt signalling, phosphorylating FOXO3, and relocating it to the cytoplasm, thereby abolishing a potential Tsc1 transcription. The activated PI3K/Akt pathway also inactivates TSC1/2 in oocytes, removing mTORC1 inhibition. GDF9 expression indicates oocyte awakening and follicle activation. Despite high levels of GDF9 and KITL suggesting activation, proliferation remains limited because the lack of FOXL2 prevents pfGCs from transitioning from flattened to cuboidal shape, implying that only mature cuboidal GCs respond to such factors. According to Zhang et al. 2014 [12], Tsc1 ablation in pfGCs results in mTORC1 hyperactivation and oocyte awakening. When FOXL2 is present, pfGCs differentiate into cuboidal cells, becoming GDF9-responsive, thus promoting follicle growth and maturation [5]. We propose that the master transcription factors FOXL2 and FOXO3 cooperate to maintain follicular quiescence by negatively regulating mTORC1 through TSC1, with FOXL2 acting in pfGCs and FOXO3 in oocytes [6]. The image has been created using Biorender.com
Paper: Evidence for FOXL2 Association with the Tsc1 Regulatory Region in Mice. Mara Marongiu, et al. Biomolecules. 2026 Apr;16(4). PMC13113763, F4
Pathway figure: Proposed model for FOXL2 and FOXO3 action in maintaining the ovarian reserve
